Compound: Calicheamicin alpha1(I)
KEGG compound C21341

[Properties]
  Formula: C48H62IN3O17S4
  Exact mass: 1207.2007
  Mol weight: 1208.19

[Reactions]
  dTDP-4-ethylamino-3-O-methyl-2,4-dideoxy-L-threo-pentopyranose + Calicheamicin PsAg <=> dTDP + Calicheamicin alpha1(I) (R11420, EC 2.4.2.-)
  dTDP-3-O-methyl-beta-L-rhamnose + Calicheamicin alpha1(I) <=> dTDP + Calicheamicin gamma(1)I (R11422, EC 2.4.1.-)

[Pathways]
  Biosynthesis of enediyne antibiotics (map01059)
  Metabolic pathways (map01100)
  Biosynthesis of secondary metabolites (map01110)

[Modules]
  Calicheamicin biosynthesis, calicheamicinone => calicheamicin (M00833)

[Cross-references]
  PubChem: 319902580
